Measured equilibrium constants and enthalpies of enzyme-catalysed reactions
D-glucose(aq) + NADP(aq) = D-glucono-1,5-lactone(aq) + NADPH(aq)
  Avigad G.; Alroy Y.; Englard S.; J. Biol. Chem.; 243 1936 (1968). Method: spectrophotometry. Buffer: phosphate (0.1 mol dm-3).
  - K' 0.297, T 303.15 K, pH 6.13, rating C
  - K' 3.52, T 303.15 K, pH 6.93, rating C
  - K' 1.13, T 303.15 K, pH 6.55, rating C
D-glucose(aq) + NADP(aq) = D-glucono-1,5-lactone(aq) + NADPH(aq)
  Lee C.K.; Dobrogosz W.J.; J. Bacteriol.; 90 653 (1965). Method: spectrophotometry.
  - K' 3.4, T 298.15 K, pH 6.4, rating C

Thermodynamics of the reactions of glucose dehydrogenase (NADP+) (EC 1.1.1.119), NIST TECRDB.